Regulon: ZntR regulon
Organism: Shewanella sp MR-7
Source: RegPrecise 3
Regulator type: Transcription factor
Regulation mode: activator
Size: 2 genes in 1 operons
Method: comparative genomics reconstruction; positions are relative to the first gene's start codon
Biological process: Zinc resistance; Cadmium resistance
Effector: Zinc ion, (Zn2+); Cadmium, ion (Cd2+)
Regulator family: MerR
Regulator locus tag: Shewmr7_3583
Regulog: ZntR - Shewanellaceae

Regulated operons:
Operon zntR-PF03773
  Site: ACCTTGGAGTAGGCTCTAAGGT at -95 (score 6.8)
  zntR (Shewmr7_3583): Zinc resistance transcriptional regulator, MerR family
  PF03773 (Shewmr7_3582): Putative permease of unknown function DUF318
